polr1d (ZFIN:ZDB-GENE-040930-4)
GO-CAM causal activity model. Organism: Danio rerio.

Annotated activities:
- polr1d acts causally upstream of or within ribosome biogenesis [mutant phenotype: PMID 27448281]
- polr1d acts causally upstream of or within cartilage development [mutant phenotype: PMID 27448281]
- polr1d acts causally upstream of or within embryonic viscerocranium morphogenesis [mutant phenotype: PMID 27448281]